MNXR122558: RXN-8941.c

Reaction: gamma-L-glutamyl-isopropylamide + NAD(P)H + O2 = gamma-L-glutamyl-L-alaninol + NAD(P) + H2O
Not balanced or not checked.
Compounds:
- gamma-L-glutamyl-isopropylamide (MNXM13304; chebi:85420), C8H16N2O3, charge 0, SMILES CC(C)NC(=O)CC[C@H]([NH3+])C(=O)[O-]
- NAD(P)H (MNXM162231; metacycM:NADH-P-OR-NOP), C21H26N7O14P2*, charge -2, SMILES [*]O[C@@H]1[C@H](O)[C@@H](COP(=O)([O-])OP(=O)([O-])OC[C@H]2O[C@@H](N3C=CCC(C(N)=O)=C3)[C@H](O)[C@@H]2O)O[C@H]1N1C=NC2=C1N=CN=C2N
- O2 (MNXM735438; chebi:15379), O2, charge 0, SMILES O=O
- gamma-L-glutamyl-L-alaninol (MNXM13305; chebi:85421), C8H16N2O4, charge 0, SMILES C[C@@H](CO)NC(=O)CC[C@H]([NH3+])C(=O)[O-]
- NAD(P) (MNXM137; metacycM:NAD-P-OR-NOP), C21H25N7O14P2*, charge -1, SMILES [*]O[C@@H]1[C@H](O)[C@@H](COP(=O)([O-])OP(=O)([O-])OC[C@H]2O[C@@H]([N+]3=CC=CC(C(N)=O)=C3)[C@H](O)[C@@H]2O)O[C@H]1N1C=NC2=C(N)N=CN=C21
- H2O (WATER; mnx:WATER), H2O, charge 0, SMILES [H]O[H]

The same reaction in each source database:
- MetaCyc RXN-8941: gamma-glutamyl-isopropylamide + dioxygen + NAD(P)H + H+ => N-(gamma-L-glutamyl)-L-alaninol + H2O + NAD(P)+
- ModelSEED rxn25246 (RXN-8941.c): O2 + H+ + GIPA + NADH-P-OR-NOP = H2O + GALO + NAD-P-OR-NOP
